Organism: Homo sapiens

Complexes listed under this subunit:
[this subunit] x2 [PDB; PDB:4qgk]

Subunit: ALDH3A2